Bcas2, Ctnnb1 mouse PMID:27713508
Organism: Mus musculus
Type: Gene Ontology causal activity model
Gene products: Bcas2, Ctnnb1

Steps, upstream to downstream:
1. activity of Bcas2 [PMID 27713508]
   is causally upstream of or within step 2 (dendrite morphogenesis) [PMID 27713508]
2. dendrite morphogenesis
   occurs in: forebrain [PMID 27713508]
3. activity of Bcas2 [PMID 27713508]
   is causally upstream of or within step 4 (dendrite development) [PMID 27713508]
4. dendrite development
   occurs in: forebrain [PMID 27713508]
5. activity of Bcas2 [PMID 27713508]
   is causally upstream of or within dentate gyrus development [PMID 27713508]
6. activity of Bcas2 [PMID 27713508]
   is causally upstream of or within learning or memory [PMID 27713508]
7. activity of Bcas2 [PMID 27713508]
   is causally upstream of or within step 8 (dendritic spine organization) [PMID 27713508]
8. dendritic spine organization
   occurs in: dentate gyrus [PMID 27713508]
9. activity of Ctnnb1 [PMID 27713508]
   is causally upstream of or within step 10 (dendrite development) [PMID 27713508]
10. dendrite development
   occurs in: primary dendrite [PMID 27713508]
11. activity of Bcas2 [PMID 27713508]
   is causally upstream of or within step 12 (dendrite development) [PMID 27713508]
12. dendrite development
   occurs in: primary dendrite [PMID 27713508]